O-Methyl anthranilate (cpd31245) in ModelSEED biochemistry

formula C8H9NO2, charge 0, mass 151.0633; SMILES COC(=O)c1ccccc1N; InChIKey VAMXMNNIEUEQDV-UHFFFAOYSA-N

Synonyms: 2-(Methoxycarbonyl)aniline; 2-Aminobenzoic acid methyl ester; 2-Carbomethoxyaniline; Anthranilic acid methyl ester; Methyl o-aminobenzoate; o-Aminobenzoic acid methyl ester; o-Carbomethoxyaniline

KEGG C20634; MetaCyc CPD-15315; ChEBI 73244

Formed in:
- Methanol + Anthranilyl-CoA <=> CoA + O-Methyl anthranilate (rxn40423, EC 2.3.1.232)
Consumed in:
- S-Adenosyl-homocysteine + O-Methyl anthranilate => S-Adenosyl-L-methionine + Anthranilate (rxn40246, EC 2.1.1.277)